RNA 3'-terminal phosphate cyclase (rtcA, b4475, UniProt P46849); also called RNA cyclase, RNA-3'-phosphate cyclase

Organism: Escherichia coli K-12 MG1655
EC: 6.5.1.4
Location: Cytoplasm
General function: Involved in RNA processing
Specific function: Catalyzes the conversion of 3'-phosphate to a 2',3'- cyclic phosphodiester at the end of RNA. The mechanism of action of the enzyme occurs in 3 steps:(A) adenylation of the enzyme by ATP; (B) the enzyme acts on RNA-N3'P to produce RNA-N3'PP5'A; (C) a non catalytic nucleophilic attack by the adjacent 2'hydroxyl on the phosphorus in the diester linkage to produce the cyclic end product. The biological role of this enzyme is unknown but it is likely to function in some aspects of cellular RNA processing

Reactions
Adenosine triphosphate + RNA 3'-terminal-phosphate <=> Adenosine monophosphate + Pyrophosphate + RNA terminal-2',3'-cyclic-phosphate
Adenosine triphosphate + RNA 3'-terminal-phosphate => Adenosine monophosphate + Pyrophosphate + RNA terminal-2',3'-cyclic-phosphate

Metabolites
Adenosine monophosphate; Adenosine triphosphate; Pyrophosphate

Gene Ontology
Component: cell part; cytoplasm; intracellular part
Function: catalytic activity; cyclase activity; ligase activity; ligase activity, forming phosphoric ester bonds; RNA-3'-phosphate cyclase activity
Process: cellular macromolecule metabolic process; macromolecule metabolic process; metabolic process; RNA metabolic process; RNA processing

References
PMID 9278503, PMID 3015733, PMID 9184239, PMID 9738023, PMID 16738553, PMID 10673421, PMID 16397293